Organism: Plasmodium chabaudi chabaudi

Sub-pathway: AMP from IMP
Step 1 of 2: Adenylosuccinate synthetase, gene PC000072.01.0, UniProt Q4X2S8, EC 6.3.4.4
  IMP + L-aspartate + GTP = N(6)-(1,2-dicarboxyethyl)-AMP + GDP + phosphate + 2 H(+) [RHEA:15753]
  Cofactors: Mg(2+)
  Location: Cytoplasm
  Evidence for the pathway: by sequence model

Pathway: AMP biosynthesis via de novo pathway (purine metabolism) in Plasmodium chabaudi chabaudi.
